Organism: Bos taurus
Type: enzyme
General function: Carbohydrate transport and metabolism

Associated metabolites
Phosphoenolpyruvic acid; 2-Phosphoglyceric acid; Magnesium; 2-Phospho-D-glyceric acid

Protein: Enolase (gene ENO2, UniProt A6QR19, BMDBP00491)